D-alanine degradation in Paraburkholderia phymatum (strain DSM 17167 / CIP 108236 / LMG 21445 / STM815) (Burkholderia phymatum)

Class: Amino-acid degradation

Sub-pathway: NH(3) and pyruvate from D-alanine
Step 1 of 1: D-amino acid dehydrogenase, gene dadA (Bphy_0765), UniProt B2JF25, EC 1.4.99.-
  a D-alpha-amino acid + A + H2O = a 2-oxocarboxylate + AH2 + NH4(+) [RHEA:18125]
  Cofactors: FAD
  Function: Oxidative deamination of D-amino acids.
